Emerging Roles of MHC Class I Region-Encoded E3 Ubiquitin Ligases in Innate Immunity
Emerging Roles of MHC Class I Region-Encoded E3 Ubiquitin Ligases in Innate Immunity. Xiuzhi Jia, et al. Front Immunol. 2021;12:687102. PMC8222901, F2

The roles of MHC-I region encoded E3 ubiquitin ligases in innate immunity. Multiple PRRs including TLRs, RLRs, NLRs and DNA sensors detect the invasion of pathogen and trigger downstream complex signaling pathways that culminate in the activation of transcription factor, IRF3 and NF-κB, resulting in the induction of type I IFNs and proinflammatory factors. Conversely, inflammatory cytokines, such as TNFα and IL-1β further active NF-κB signaling pathway. During these processes, E3 ubiquitin ligases catalyze diverse molecules including polyubiquitin, SUMO and Nedd8 to adaptors to ensure optimal activation or timely turned-off of signals. This figure has displayed the positive (green arrows) and negative (red lines) function of the MHC-I region encoded E3 ubiquitin ligases in PRR-mediated innate immune signaling pathways.

Automatic matches of the figure's words to Homo sapiens gene names (unchecked): NOD2, NLRP3, TRADD, TRAF2, TRAF5, RIPK2, TRIM31, TRIM40, TRIM27, TRIM39, TLR4, CACTIN, MYD88, TRAF6, TAB2, TRIM38, TRIM26, TLR3, TRAF3, TBK1, IRF3, MAVS, RNF39
